Simplified scheme of the PI3K/AKT/mTOR signaling pathway
Design, synthesis and pharmaco-toxicological assessment of 5-mercapto-1,2,4-triazole derivatives with antibacterial and antiproliferative activity. Marius Mioc, et al. Int J Oncol. 2017 Apr;50(4):1175-1183. PMC5363884, Figure 4

Simplified scheme of the PI3K/AKT/mTOR signaling pathway. PI3K, phosphoinositide 3-kinase/protein kinase B; PIP2, phosphatidylinositol 4,5-bisphosphate; PIP3, phosphatidylinositol 3,4,5-trisphosphate; Akt, serine/threonine-specific protein kinase; mTOR, mammalian target of tapamycin, a serine/threonine protein kinase; P70S6K, p70 ribosomal S6 kinase; 4E-BP1, eukaryotic translation initiation factor 4E-binding protein 1.

Candidate Homo sapiens genes, from OCR of the figure and alias matching: RPS6KB2, AKT1, AKT2, EIF4EBP1, AKT3, PIK3R3, PIK3R5, MTOR, RPS6KB1, PIK3R6, PIK3CB, PIK3CA, PIK3CD, PIK3CG, PIK3R4
